hsa-miR-362-5p
Homo sapiens, miRTarBase

Content: experimentally tested microRNA to target interactions; genes are those of the organism named

Repressed targets with strong evidence (2):
- CYLD (CYLD lysine 63 deubiquitinase): Flow, Luciferase reporter assay, qRT-PCR, Western blot (site ACCAGCAAGUGUGGCCAAGGAUA, ACCAGCAAGUGUGGCCAAGCUUA); Luciferase reporter assay (site CAAGAU); Luciferase reporter assay (site gucuucuuuauggaccaaggaua); Luciferase reporter assay (site GUCUUCUUUAUGGACCAAGGAUA, GUCUUCUUUAUGGACTCCGCCUA); PMID 24495516, 25449782, 26893711, 25909817
- PIK3C2B (phosphatidylinositol-4-phosphate 3-kinase catalytic subunit type 2 beta): Luciferase reporter assay, qRT-PCR, Western blot; PMID 26073258

Weak evidence from CLASH, PMID 23622248 (3):
- NOMO3 (NODAL modulator 3)
- EWSR1 (EWS RNA binding protein 1)
- TMF1 (TATA element modulatory factor 1)

Weak evidence from HITS-CLIP, PMID 19536157 (5):
- ASGR1 (asialoglycoprotein receptor 1)
- CT62 (cancer/testis associated 62)
- QSER1 (glutamine and serine rich 1)
- SCRT1 (scratch family transcriptional repressor 1)
- ZNF585B (zinc finger protein 585B)

Weak evidence from HITS-CLIP, PMID 23313552 (1):
ZBTB44

Weak evidence from HITS-CLIP, PMID 23824327 (21):
- PRRG4 (proline rich and Gla domain 4)
- PPIC (peptidylprolyl isomerase C)
- ERGIC2 (ERGIC and golgi 2)
- CHD1 (chromodomain helicase DNA binding protein 1)
- KCNK5 (potassium two pore domain channel subfamily K member 5)
- IKZF5 (IKAROS family zinc finger 5)
- HHIPL1 (HHIP like 1)
- RUSF1 (RUS family member 1)
- GDF7 (growth differentiation factor 7)
- NTM (neurotrimin)
- OMA1 (OMA1 zinc metallopeptidase)
- SP140L (SP140 like nuclear body protein)
- EFNA5 (ephrin A5)
- RAX (retina and anterior neural fold homeobox)
- KCNN3 (potassium calcium-activated channel subfamily N member 3)
- DCLK3 (doublecortin like kinase 3)
- GPRC5A (G protein-coupled receptor class C group 5 member A)
- RICTOR (RPTOR independent companion of MTOR complex 2)
- LONRF2 (LON peptidase N-terminal domain and ring finger 2)
- SRSF7 (serine and arginine rich splicing factor 7)
- SIX1 (SIX homeobox 1)

Weak evidence from HITS-CLIP, PMID 27418678 (1):
- OS9 (OS9 endoplasmic reticulum lectin)

Weak evidence from PAR-CLIP, PMID 20371350 (1):
- CCNT1 (cyclin T1)

Weak evidence from PAR-CLIP, PMID 21572407 (1):
- ZBTB10 (zinc finger and BTB domain containing 10)

Weak evidence from PAR-CLIP, PMID 22012620 (4):
BORCS5, DCDC2, VCF1, ZNF326

Weak evidence from PAR-CLIP, PMID 22100165 (2):
- FAXC (failed axon connections homolog, metaxin like GST domain containing)
- SLC35G1 (solute carrier family 35 member G1)

Weak evidence from PAR-CLIP, PMID 22291592 (1):
- GCM2 (GCM transcription factor 2)

Weak evidence from PAR-CLIP, PMID 23446348 (5):
LYPD6, HSP90AA1, PLEKHG3, POLR3G, PRDX3

Weak evidence from PAR-CLIP, PMID 23592263 (8):
ANKRD40, NPEPPS, DAZAP2, CDK2, SSRP1, SFXN4, TECPR2, IVNS1ABP

Weak evidence from PAR-CLIP, PMID 23708386 (1):
CERS4

Weak evidence from PAR-CLIP, PMID 24398324 (1):
RPS6KB1

Weak evidence from PAR-CLIP, PMID 26701625 (3):
VPS18 MTUS1 SPATA2

Weak evidence from PAR-CLIP, PMID 27292025 (3):
CASP8 HCCS ZNF747
